Azepines
Rattus norvegicus, Comparative Toxicogenomics Database, MeSH D001381

Interactions in context:
- Azepines analog binds to and results in decreased activity of DRD2 protein (PMID 12593651)
- Azepines analog binds to and results in decreased activity of HTR3A protein (PMID 12593651)
